Organism: Rattus norvegicus
Source: iPTMnet
Note: the organism is that of the substrates

Substrates (phosphorylation sites) (2):
- Stmn2 (stathmin 2): S62 (UniProt); S73 (UniProt); PMID 16618812
- Syt4 (synaptotagmin 4): S135 (UniProt); PMID 22673903

Enzyme: MAPK8
